Curated chemical-gene interactions, Comparative Toxicogenomics Database
Organism: Rattus norvegicus

The compound results in increased expression of mRNA:
- C2cd4b, Ccl17, Ccl2, Ccl3, Ccl7, Ch25h, Ctsk, Cxcl1, Cxcl6, Fabp4, Hapln4, Hp, Il1r2, Itgam, Itih1, Lcn2, Mmp12, Noxo1, S100a9, Sctr, Slc26a4, Sod2, Spp1, Tgfbr1, Tiam1, Tnf, Trem2 (PMID 19836432)
- Atp6v0d2, C1qa, C3, C4bpa, C4bpb, Ccl12, Ccl22, Ccl4, Ccl9, Ccr4, Cxcl2, Cxcl3, Gcgr, Gpnmb, Hmox1, Lilrb4, Lpo, Marco, Mmp7, Mreg, Mt3, Orm1, Padi1, Rnase9, Tnfsf4 (PMID 24911292)
- Atg5, Atg7, Becn1, Map1lc3b (PMID 32951350)
- Casp8, Il1b, Ncf1 (PMID 30605223)

The compound affects the expression of mRNA:
- Atp1b1, Atp6v1b2, Capg, Cfi, Fgg, Hmox1, Prdx5, Retnla, Sdf2l1 (PMID 19836432)
- Il6st, Nfkb1 (PMID 26589480)

The compound results in increased expression of protein:
- Becn1, Map1lc3b (PMID 32951350)
- Il6, Il6r (PMID 26589480)
- Mmp12, Spp1 (PMID 24911292)
- Bax (PMID 22020378)

The compound analog results in increased activity of protein:
- Casp3, Casp8 (PMID 19827037)
- Gpt, Mpo (PMID 32856799)

The compound results in decreased expression of protein:
- Bcl2 (PMID 22020378)
- Il6st (PMID 26589480)

The compound results in increased activity of protein:
- Casp3 (PMID 22020378)
- Cat (PMID 25410135)

The compound results in decreased expression of:
- Grin2b, Syp (PMID 26327526)

The compound affects the expression of:
- Becn1 (PMID 26327526)

The compound analog results in decreased activity of protein:
- Cat (PMID 32856799)

The compound results in decreased activity of protein:
- Cat (PMID 21094249)

The compound results in decreased expression of protein modified form:
- Mtor (PMID 32951350)

The compound results in decreased expression of mRNA:
- Ptgs2 (PMID 26589480)

The compound analog results in increased expression of mRNA:
- Spp1 (PMID 19836432)

The compound analog results in increased expression of protein:
- Tnf (PMID 32856799)

Interactions in context:
- [the compound co-treated with Dibutyl Phthalate] results in increased expression of ACTA2 mRNA (PMID 37967788)
- Vitamin E inhibits the reaction [the compound results in increased expression of BAX protein] (PMID 22020378)
- Vitamin E inhibits the reaction [the compound results in decreased expression of BCL2 protein] (PMID 22020378)
- Vitamin E inhibits the reaction [the compound results in increased activity of CASP3 protein] (PMID 22020378)
- kolaviron inhibits the reaction [the compound analog results in decreased activity of CAT protein] (PMID 32856799)
- Vitamin E inhibits the reaction [the compound results in decreased activity of CAT protein] (PMID 22020378)
- [Vitamin E inhibits the reaction [the compound results in decreased activity of CAT protein]] which affects the abundance of Reactive Oxygen Species (PMID 22020378)
- kolaviron inhibits the reaction [the compound analog results in increased activity of GPT protein] (PMID 32856799)
- Chloroquine inhibits the reaction [the compound results in decreased expression of GRIN2B] (PMID 26327526)
- [the compound co-treated with Dibutyl Phthalate] results in increased expression of IL1B protein (PMID 37967788)
- [the compound co-treated with Dibutyl Phthalate] results in increased expression of IL6 mRNA (PMID 37967788)
- [the compound co-treated with Dibutyl Phthalate] results in increased expression of IL6 protein (PMID 37967788)
- kolaviron inhibits the reaction [the compound analog results in increased activity of MPO protein] (PMID 32856799)
- [the compound co-treated with Dibutyl Phthalate] results in increased expression of STAT3 mRNA (PMID 37967788)
- Chloroquine inhibits the reaction [the compound results in decreased expression of SYP] (PMID 26327526)
- kolaviron inhibits the reaction [the compound analog results in increased expression of TNF protein] (PMID 32856799)
- [the compound co-treated with Dibutyl Phthalate] results in increased expression of TNF mRNA (PMID 37967788)
- [the compound co-treated with Dibutyl Phthalate] results in increased expression of TNF protein (PMID 37967788)

Effects on cell and tissue processes:
- kolaviron inhibits the reaction [the compound analog results in increased alkaline phosphatase activity], in Serum (PMID 32856799)
- the compound analog results in increased alkaline phosphatase activity, in Serum (PMID 32856799)
- the compound results in increased apoptotic process, in Pulmonary Alveoli, Macrophages, Cell Line (PMID 30605223)
- [the compound results in increased apoptotic process] which results in increased expression of ANXA5 protein, in Pulmonary Alveoli, Macrophages, Cell Line (PMID 30605223)
- [Poloxamer co-treated with the compound] results in increased apoptotic process, in Bone Marrow, Mesenchymal Stem Cells (PMID 26970603)
- Chloroquine inhibits the reaction [the compound affects autophagy] (PMID 26327526)
- the compound affects autophagy (PMID 26327526)
- the compound results in increased cell chemotaxis, in Epithelium, Cells, Cultured (PMID 33652123)
- the compound results in decreased cellular metabolic process, in Pulmonary Alveoli, Macrophages, Cell Line (PMID 30605223)
- kolaviron inhibits the reaction [[the compound analog affects creatine metabolic process] which results in increased abundance of Creatine], in Serum (PMID 32856799)
- the compound analog affects creatine metabolic process, in Serum (PMID 32856799)
- [the compound analog affects creatine metabolic process] which results in increased abundance of Creatine, in Serum (PMID 32856799)
- the compound results in increased establishment of endothelial barrier, in Brain, Microvessels, Endothelial Cells (PMID 32413421)
- the compound results in decreased glutathione derivative biosynthetic process, in Testis, Spermatozoa (PMID 25410135)
- kolaviron inhibits the reaction [[the compound analog affects glutathione metabolic process] which results in decreased abundance of Glutathione], in Liver (PMID 32856799)
- kolaviron inhibits the reaction [[the compound analog affects glutathione metabolic process] which results in decreased abundance of Glutathione], in Kidney (PMID 32856799)
- the compound affects glutathione metabolic process, in Testis, Spermatozoa (PMID 25410135)
- [the compound affects glutathione metabolic process] which results in decreased abundance of Glutathione, in Testis, Spermatozoa (PMID 25410135)
- the compound analog affects glutathione metabolic process, in Liver (PMID 32856799)
- the compound analog affects glutathione metabolic process, in Kidney (PMID 32856799)
- [the compound analog affects glutathione metabolic process] which results in decreased abundance of Glutathione, in Liver (PMID 32856799)
- [the compound analog affects glutathione metabolic process] which results in decreased abundance of Glutathione, in Kidney (PMID 32856799)
- kolaviron inhibits the reaction [the compound analog results in decreased glutathione peroxidase activity], in Kidney (PMID 32856799)
- the compound analog results in decreased glutathione peroxidase activity, in Kidney (PMID 32856799)
- kolaviron inhibits the reaction [the compound analog results in decreased glutathione transferase activity], in Liver (PMID 32856799)
- kolaviron inhibits the reaction [the compound analog results in decreased glutathione transferase activity], in Kidney (PMID 32856799)
- the compound analog results in decreased glutathione transferase activity, in Liver (PMID 32856799)
- the compound analog results in decreased glutathione transferase activity, in Kidney (PMID 32856799)
- kolaviron inhibits the reaction [the compound analog results in increased lactate dehydrogenase activity], in Serum (PMID 32856799)
- the compound analog results in increased lactate dehydrogenase activity, in Serum (PMID 32856799)
- kolaviron inhibits the reaction [the compound analog results in increased L-aspartate:2-oxoglutarate aminotransferase activity], in Serum (PMID 32856799)
- the compound analog results in increased L-aspartate:2-oxoglutarate aminotransferase activity, in Serum (PMID 32856799)
- kolaviron inhibits the reaction [[the compound analog affects lipid catabolic process] which results in increased abundance of Malondialdehyde], in Liver (PMID 32856799)
- kolaviron inhibits the reaction [[the compound analog affects lipid catabolic process] which results in increased abundance of Malondialdehyde], in Kidney (PMID 32856799)
- the compound analog affects lipid catabolic process, in Liver (PMID 32856799)
- the compound analog affects lipid catabolic process, in Kidney (PMID 32856799)
- [the compound analog affects lipid catabolic process] which results in increased abundance of Malondialdehyde, in Liver (PMID 32856799)
- [the compound analog affects lipid catabolic process] which results in increased abundance of Malondialdehyde, in Kidney (PMID 32856799)
- the compound results in increased lipid oxidation, in Testis, Spermatozoa (PMID 25410135)
- [the compound results in increased lipid oxidation] which results in increased abundance of Malondialdehyde, in Testis, Spermatozoa (PMID 25410135)
- the compound results in decreased mast cell degranulation, in Basophils, Cell Line, Tumor (PMID 24910985)
- the compound results in increased negative regulation of cell population proliferation, in Trachea, Epithelial Cells (PMID 32951350)
- [Dibutyl Phthalate co-treated with the compound] results in increased negative regulation of glutathione biosynthetic process, in Blood, Serum (PMID 37967788)
- the compound affects negative regulation of potassium ion transport, in CA1 Region, Hippocampal, Neurons (PMID 23274715)
- kolaviron inhibits the reaction [[the compound analog affects nitric oxide metabolic process] which results in increased abundance of Nitric Oxide], in Liver (PMID 32856799)
- kolaviron inhibits the reaction [[the compound analog affects nitric oxide metabolic process] which results in increased abundance of Nitric Oxide], in Kidney (PMID 32856799)
- the compound analog affects nitric oxide metabolic process, in Liver (PMID 32856799)
- the compound analog affects nitric oxide metabolic process, in Kidney (PMID 32856799)
- [the compound analog affects nitric oxide metabolic process] which results in increased abundance of Nitric Oxide, in Liver (PMID 32856799)
- [the compound analog affects nitric oxide metabolic process] which results in increased abundance of Nitric Oxide, in Kidney (PMID 32856799)
- the compound results in increased positive regulation of autophagosome assembly, in Trachea, Epithelial Cells (PMID 32951350)
- [the compound co-treated with Dibutyl Phthalate] results in increased positive regulation of eosinophil extravasation, in Lung, Bronchi, Pulmonary Alveoli (PMID 37967788)
- the compound results in decreased positive regulation of flagellated sperm motility, in Epididymis, Spermatozoa (PMID 25410135)
- the compound results in increased positive regulation of glutathione peroxidase activity, in Testis, Spermatozoa (PMID 25410135)
- the compound results in increased positive regulation of hydrogen peroxide biosynthetic process, in Testis, Spermatozoa (PMID 25410135)
- [the compound co-treated with Dibutyl Phthalate] results in increased positive regulation of neutrophil extravasation, in Lung, Bronchi, Pulmonary Alveoli (PMID 37967788)
- the compound results in increased positive regulation of reactive oxygen species biosynthetic process, in Trachea, Epithelial Cells (PMID 32951350)
- the compound results in increased positive regulation of superoxide dismutase activity, in Testis, Spermatozoa (PMID 25410135)
- the compound promotes the reaction [Dibutyl Phthalate results in increased positive regulation of T cell extravasation], in Lung, Bronchi, Pulmonary Alveoli (PMID 37967788)
- the compound affects positive regulation of testosterone secretion, in Plasma (PMID 25410135)
- kolaviron inhibits the reaction [[the compound analog affects reactive nitrogen species metabolic process] which results in increased abundance of Reactive Nitrogen Species], in Liver (PMID 32856799)
- kolaviron inhibits the reaction [[the compound analog affects reactive nitrogen species metabolic process] which results in increased abundance of Reactive Nitrogen Species], in Kidney (PMID 32856799)
- the compound analog affects reactive nitrogen species metabolic process, in Liver (PMID 32856799)
- the compound analog affects reactive nitrogen species metabolic process, in Kidney (PMID 32856799)
- [the compound analog affects reactive nitrogen species metabolic process] which results in increased abundance of Reactive Nitrogen Species, in Liver (PMID 32856799)
- [the compound analog affects reactive nitrogen species metabolic process] which results in increased abundance of Reactive Nitrogen Species, in Kidney (PMID 32856799)
- [Poloxamer co-treated with the compound] results in increased reactive oxygen species biosynthetic process, in Bone Marrow, Mesenchymal Stem Cells (PMID 26970603)
- the compound affects regulation of cytosolic calcium ion concentration, in Basophils, Cell Line, Tumor (PMID 24910985)
- the compound affects regulation of neuronal action potential, in CA1 Region, Hippocampal, Neurons (PMID 23274715)
- [the compound results in increased susceptibility to Methacholine Compounds] which affects smooth muscle contraction, in Trachea (PMID 30423287)
- the compound results in decreased spermatid development, in Testis, Spermatozoa (PMID 25410135)
- the compound results in decreased spermatid development, in Epididymis, Spermatozoa (PMID 25410135)
- kolaviron inhibits the reaction [the compound analog results in decreased superoxide dismutase activity], in Liver (PMID 32856799)
- kolaviron inhibits the reaction [the compound analog results in decreased superoxide dismutase activity], in Kidney (PMID 32856799)
- the compound analog results in decreased superoxide dismutase activity, in Liver (PMID 32856799)
- the compound analog results in decreased superoxide dismutase activity, in Kidney (PMID 32856799)
- kolaviron inhibits the reaction [[the compound analog affects urea metabolic process] which results in increased abundance of Urea], in Serum (PMID 32856799)
- the compound analog affects urea metabolic process, in Serum (PMID 32856799)
- [the compound analog affects urea metabolic process] which results in increased abundance of Urea, in Serum (PMID 32856799)

Compound: Nanotubes, Carbon (MeSH D037742)
